Organism: Homo sapiens
Source: CollecTRI2
Regulator class: candidate transcription cofactor
Content: signed links from curated resources and from text mining of abstracts (ExTRI2); counts in brackets are statements of an increase or a decrease

Activated targets (2):
- AHI1 (Abelson helper integration site 1): ExTRI2; PMID 25103236
- HNF4A (hepatocyte nuclear factor 4 alpha): ExTRI2; PMID 25175341

Repressed targets (7):
- NANOG (Nanog homeobox): ExTRI2; PMID 33934099
- CCND1 (cyclin D1): ExTRI2; PMID 25175341
- CD44 (CD44 molecule (IN blood group)): ExTRI2; PMID 33934099
- SOX2 (SRY-box transcription factor 2): ExTRI2; PMID 33934099
- CTNNB1 (catenin beta 1): ExTRI2 (0 up, 2 down); PMID 25103236, 15737694, 25175341
- MYC (MYC proto-oncogene, bHLH transcription factor): ExTRI2; PMID 33934099
- KLF4 (KLF transcription factor 4): ExTRI2; PMID 33934099

Targets with no sign in the literature, given a negative sign by the database's default rules (3):
- PKD2 (polycystin 2, transient receptor potential cation channel): ExTRI2; PMID 15194699
- YWHAZ (tyrosine 3-monooxygenase/tryptophan 5-monooxygenase activation protein zeta): ExTRI2; PMID 18573912
- YWHAE (tyrosine 3-monooxygenase/tryptophan 5-monooxygenase activation protein epsilon): ExTRI2; PMID 18573912

Regulator: CBY1 (chibby 1, beta catenin antagonist)
